L-methionine biosynthesis via de novo pathway in Trichodesmium erythraeum (strain IMS101)

Class: Amino-acid biosynthesis

Sub-pathway: L-methionine from L-homocysteine (MetE route)
Step 1 of 1: 5-methyltetrahydropteroyltriglutamate--homocysteine methyltransferase, gene metE (Tery_0847), UniProt Q117R7, EC 2.1.1.14
  5-methyltetrahydropteroyltri-L-glutamate + L-homocysteine = tetrahydropteroyltri-L-glutamate + L-methionine [RHEA:21196]
  Cofactors: Zn(2+)
  Evidence for the pathway: by sequence model
